# ymfK/1 to rodZ operon

Organism: Bacillus subtilis 168
Source: SubtiWiki

Genes in order:
1. ymfK/1 (BSU_16890): unknown
2. ymfK/2 (BSU_16900): unknown
3. rodZ (BSU_16910): morphogenic protein
